SUPT3H (Homo sapiens): relations recorded in Comparative Toxicogenomics Database
This database curates links between chemicals and genes. Its gene-to-gene pairs are inferred by rule, often only because both genes are linked to the same chemical, so the cited papers may not show a direct effect.

SUPT3H is affected by (-)-epigallocatechin 3-gallate [PMID 22079256]; CGP 52608 [PMID 28238834]; Delta(9)-tetrahydrocannabinol [PMID 16597638]; N(alpha)-methyl-L-tryptophan [PMID 31054353]; N-Nitrosopyrrolidine [PMID 32234424]; O-methyleugenol [PMID 32234424]; aflatoxin B1 [PMID 19770486, 20106945, 21641981, 27153756]; aflatoxin M1 [PMID 30928695]; all-trans-retinoic acid [PMID 33167477]; aristolochic acid A [PMID 33212167]; benzo[a]pyrene [PMID 19770486, 20106945, 21632981, 21715664, 22316170, 26238291 and 1 more]; benzo[a]pyrene diol epoxide I [PMID 20382639, 26238291]; cadmium atom [PMID 35301059]; cisplatin [PMID 27392435]; cyclosporin A [PMID 20106945, 25562108, 27989131]; formaldehyde [PMID 23649840]; methotrexate [PMID 24449571]; niclosamide [PMID 36318118]; nitrogen oxide [PMID 34941772]; paracetamol [PMID 22230336]; potassium chromate [PMID 22079256]; silicon dioxide [PMID 34973136]; sodium arsenite [PMID 29301061, 29319823, 32844245, 34032870]; sunitinib [PMID 31533062]; valproic acid [PMID 23179753, 27188386, 29154799].
SUPT3H is in a complex with RORA.